Organism: Parafrankia sp. (strain EAN1pec)

Sub-pathway: CoA from (R)-pantothenate
Step 1 of 5: Type III pantothenate kinase, gene coaX (Franean1_0196), UniProt A8LCM4, EC 2.7.1.33
  (R)-pantothenate + ATP = (R)-4'-phosphopantothenate + ADP + H(+) [RHEA:16373]
  Cofactors: NH4(+), K(+)
  Location: Cytoplasm
  Evidence for the pathway: by sequence model
Step 4 of 5: Phosphopantetheine adenylyltransferase, gene coaD (Franean1_1134), UniProt A8L588, EC 2.7.7.3
  (R)-4'-phosphopantetheine + ATP + H(+) = 3'-dephospho-CoA + diphosphate [RHEA:19801]
  Cofactors: Mg(2+)
  Location: Cytoplasm
  Function: Reversibly transfers an adenylyl group from ATP to 4'-phosphopantetheine, yielding dephospho-CoA (dPCoA) and pyrophosphate.
  Evidence for the pathway: by sequence model

Pathway: coenzyme A biosynthesis (cofactor biosynthesis) in Parafrankia sp. (strain EAN1pec).
